Organism: Homo sapiens

Regulation collected from pathway and interaction resources:
1. LMO3 (LIM domain only protein 3) activates [this gene product] [HPRD, SIGNOR; PMID 15930276, 21573214]
2. SIRT1 (NAD-dependent protein deacetylase sirtuin-1) activates [this gene product] [SIGNOR; PMID 22169038]
3. TP53 (Cellular tumor antigen p53) induces transcription of [this gene product] [DoRothEA-A, PAZAR, RegNetwork, TRED, DoRothEA confidence A; PMID 21394211]
4. Deacetylation at Lys49 by SIRT1 [SIGNOR; PMID 22169038]
5. Binding partners, no direction known: TCF12 [HINT, HuRI; PMID 33961781]; TCF4 [HINT, HuRI; PMID 33961781]

Intercellular roles and location: intracellular

Target: NHLH2
Identifier: Q02577
Protein name: Helix-loop-helix protein 2